The Pore-forming Synthetic KIA Peptide (KIA) Family (TC 1.D.117)
============================================================

Transporter Classification Database family. Class 1: Channels/Pores; subclass 1.D: Non-Ribosomally Synthesized Channels.

The Pore-forming Synthetic KIA Peptide (KIA) Family KIA peptides are a series of designer-made cationic amphipathic alpha-helical antimicrobial peptides of different lengths, based on the repetitive sequence [KIAGKIA]. They can form toroidal pores in membranes, wherein the helices are aligned in a transmembrane orientation. Solid-state (15)N NMR has been used to differentiate between the surface-bound and transmembrane states (Strandberg et al. 2020). The pore-forming activity increases when the peptides carry a positive charge (Lys residue) at the N-terminus, compared to a hydrophobic Ile-Ala N-terminal motif. In contrast, a positive charge at the C-terminus gives lower membrane activity compared to C-terminal Ile-Ala. For peptides with otherwise identical sequences, a more than ten-fold difference in vesicle leakage can be observed, depending on which terminus carries the charge. This difference is attributed to a shift in the equilibrium between peptide helices oriented on the membrane surface and those inserted into the membrane in a pore-forming state. Strandberg et al. 2020 showed that the 3D hydrophobic moment can be used to predict which peptide sequences are more prone to forming pores and will thereby show higher membranolytic activities.